Inadequate DNA repair leads to Increase, Mutations
Key event relationship 164, AOP-Wiki
Upstream event: Inadequate DNA repair
Downstream event: Increase, Mutations

Taxa (evidence): mouse (high), human (high), rat (high)
Life stages: All life stages (high)
Sex: Unspecific (high)

Part of:
- Alkylation of DNA in male pre-meiotic germ cells leading to heritable mutations (AOP 15)
- Alkylation of DNA leading to cancer 1 (AOP 139)
- Alkylation of DNA leading to cancer 2 (AOP 141)
- Deposition of energy leading to lung cancer (AOP 272)
- Oxidative DNA damage leading to chromosomal aberrations and mutations (AOP 296)
- Bulky DNA adducts leading to mutations (AOP 397)
- DNA damage and mutations leading to Metastatic Breast Cancer (AOP 443)
- Deposition of energy leading to occurrence of cataracts (AOP 478)
- Bulky DNA adducts leading to chromosomal aberrations and mutations (AOP 644)

Description:
The described Key Event Relationship (KER) outlines a sequence of events related to DNA repair and its consequences. The upstream event is characterized by "Inadequate DNA repair," indicating that the cellular mechanisms responsible for repairing DNA damage are compromised or insufficient. This could result from various factors, such as genetic mutations, environmental exposures, or other cellular processes.
The downstream event in this KER is an "Increase in Mutations." As a consequence of inadequate DNA repair, the accumulation of unrepaired or incorrectly repaired DNA damage can lead to an elevated rate of mutations in the genome. These mutations can involve changes in the DNA sequence, structure, or arrangement, which may have various implications for cellular function, including potential disruptions to normal processes and pathways.
This KER highlights the critical role of DNA repair mechanisms in maintaining genomic stability and preventing the buildup of mutations that can contribute to various biological outcomes, including disease development and other adverse effects.
Insufficient repair results in the retention of damaged DNA that is then used as a template during DNA replication. During replication of damaged DNA, incorrect nucleotides may be inserted, and upon replication these become ‘fixed’ in the cell. Further replication propagates the mutation to additional cells.
For example, it is well established that replication of alkylated DNA can cause insertion of an incorrect base in the DNA duplex (i.e., mutation). Replication of non-repaired O4 thymine alkylation leads primarily to A:T→G:C transitions. Retained O6 guanine alkylation causes primarily G:C→A:T transitions.
For repairing DNA double strand breaks (DSBs), non-homologous end joining (NHEJ) is one of the repair mechanisms used in human somatic cells (Petrini et al., 1997; Mao et al., 2008). However, this mechanism is error-prone and may create mutations during the process of DNA repair (Little, 2000). NHEJ is considered error-prone because it does not use a homologous template to repair the DSB. The NHEJ mechanism involves many proteins that work together to bridge the DSB gap by overlapping single-strand termini that are usually less than 10 nucleotides long (Anderson, 1993; Getts & Stamato, 1994; Rathmell & Chu, 1994). Inherent in this process is the introduction of errors that may result in mutations such as insertions, deletions, inversions, or translocations.
Furthermore, other repair mechanisms such as a loss in the mismatch repair (MMR) system can lead to a buildup of errors such as base-base mismatches and insertion-deletion errors in repetitive DNA sequences which are known as microsatellites. This could occur if an MMR gene (e.g. MLH1, PMS2) is inactivated through mutations or epigenetic silencing (Wang et al., 2022).

Evidence collection:
Adhering to OECD guidelines, a systematic and comprehensive evidence collection approach was executed to support the KER "Inadequate DNA repair leads to Increase, Mutations." To establish the first part of the relationship, the inadequacy of DNA repair processes, a range of molecular and cellular assays were employed. Comet assays provided direct quantification of unrepaired DNA lesions, while functional assays focusing on repair gene expression and protein activity offered mechanistic insights into repair deficiency. Crucial to establishing the link, genetic and biochemical studies delved into the interactions between the malfunctioning repair machinery and accumulating DNA lesions.
The subsequent increase in mutations was substantiated by genetic analysis techniques such as whole-genome sequencing and polymerase chain reaction (PCR)-based assays. These methods not only quantified mutations but also pinpointed their specific locations, aiding in understanding their origins and patterns. Parallel assessments across different experimental conditions, strains, and species enhanced the robustness of the evidence. Additionally, case-control studies involving populations exposed to DNA damaging agents supported the real-world relevance of the KER, revealing a notable association between inadequate DNA repair and elevated mutation rates.
The integration of results from diverse experimental models, mechanistic studies, and epidemiological data in line with OECD principles established a compelling and well-substantiated evidence base for the KER "Inadequate DNA repair leads to Increase, Mutations."

Weight of evidence:
Overall Weight of Evidence: High

Biological plausibility:
If DNA repair is able to correctly and efficiently repair DNA lesions introduced by a genotoxic stressor, then no increase in mutation frequency will occur.
For example, for alkylated DNA, efficient removal by O6-alkylguanine DNA alkyltransferase will result in no increases in mutation frequency. However, above a certain dose AGT becomes saturated and is no longer able to efficiently remove the alkyl adducts. Replication of O-alkyl adducts leads to mutation. The evidence demonstrating that replication of unrepaired O-alkylated DNA causes mutations is extensive in somatic cells and has been reviewed (Basu and Essigmann 1990; Shrivastav et al. 2010); specific examples are given below.
It is important to note that not all DNA lesions will cause mutations. It is well documented that many are bypassed error-free. For example, N-alkyl adducts can quite readily be bypassed error-free with no increase in mutations (Philippin et al., 2014).
Inadequate repair of DSB
Collective data from tumors and tumor cell lines has emerged that suggests that DNA repair mechanisms may be error-prone (reviewed in Sishc et al., 2017) (Sishc & Davis, 2017). NHEJ, the most common pathway used to repair DSBs, has been described as error-prone. The error-prone nature of NHEJ, however, is thought to be dependent on the structure of the DSB ends being repaired, and not necessarily dependent on the NHEJ mechanism itself (Bétermier et al., 2014). Usually when perfectly cohesive ends are formed as a result of a DSB event, ligase 4 (LIG4) will have limited end processing to perform, thereby keeping ligation errors to a minimum (Waters et al., 2014). When the ends are difficult to ligate, however, the resulting repair may not be completed properly; this often leads to point mutations and other chromosomal rearrangements. It has been shown that approximately 25 - 50% of DSBs are misrejoined after exposure to ionizing radiation (Löbrich et al., 1998; Kuhne et al., 2000; Lobrich et al., 2000). Defective repair mechanisms can increase sensitivity to agents that induce DSBs and lead eventually to genomic instability (reviewed in Sishc et al., (2017)).
Activation of mutagenic DNA repair pathways to withstand cellular or replication stress either from endogenous or exogenous sources can promote cellular viability, albeit at a cost of increased genome instability and mutagenesis (Fitzgerald et al., 2017). These salvage DNA repair pathways including, Break-induced Replication (BIR) and Microhomology-mediated Break-induced Replication (MMBIR). BIR repairs one-ended DSBs and has been extensively studied in yeast as well as in mammalian systems. BIR and MMBIR are linked with heightened levels of mutagenesis, chromosomal rearrangements and ensuing genome instability (Deem et al., 2011; Sakofsky et al., 2015; Saini et al., 2017; Kramara et al., 2018). In mammalian genomes BIR-like synthesis has been proposed to be involved in late-stage Mitotic DNA Synthesis (MiDAS) that predominantly occurs at so-called Common Fragile Sites (CFSs) and maintains telomere length under s conditions of replication stress that serve to promote cell viability (Minocherhomji et al., 2015; Bhowmick et al., 2016; Dilley et al., 2016).

Empirical evidence:
INSUFFICIENT REPAIR OF ALKYLATED DNA
Evidence in somatic cells
Empirical evidence to support this KER is primarily from studies in which synthetic oligonucleotides containing well-characterized DNA lesions were genetically engineered in viral or plasmid genomes and subsequently introduced into bacterial or mammalian cells. Mutagenicity of each lesion is ascertained by sequencing, confirming that replication of alkylated DNA (i.e., unrepaired DNA) causes mutations in addition to revealing the important DNA repair pathways and polymerases involved in the process. For example, plasmids containing O6-methyl or O6-ethylguanine were introduced into AGT deficient or normal Chinese hamster ovary cells (Ellison et al. 1989). Following replication, an increase in mutant fraction to 19% for O6-methylguanine and 11% for O6-ethylguanine adducts was observed in AGT deficient cells versus undetectable levels for control plasmids. The relationship between input of alkylated DNA versus recovered mutant fractions revealed that a large proportion of alkyl adducts were converted to mutations in the AGT deficient cells (relationship slightly sublinear, with more adducts than mutations). The primary mutation occurring was G:C-A:T transitions. The results indicate that replication of the adducted DNA caused mutations and that this was more prevalent with reduced repair capacity. The number of mutations measured is less than the unrepaired alkyl adducts transfected into cells, supporting that insufficient repair occurs prior to mutation. Moreover, the alkyl adducts occur prior to mutation formation, demonstrating temporal concordance.
Various studies in cultured cells and microorganisms have shown that the expression of O6-methylguanine DNA methyltransferase (AGT/MGMT) (repair machinery – i.e., decrease in DNA strand breaks) greatly reduces the incidence of mutations caused by exposure to methylating agents such as MNU and MNNG (reviewed in Kaina et al. 2007; Pegg 2011). Thomas et al. (2013) used O6-benzylguanine to specifically inhibit MGMT activity in AHH-1 cells. Inhibition was carried out for one hour prior to exposure to MNU, a potent alkylating agent. Inactivation of MGMT resulted in increased MNU-induced HPRT (hypoxanthine-guanine phosphoribosyltransferase) mutagenesis and shifted the concentrations at which induced mutations occurred to the left on the dose axis (10 fold reduction of the lowest observed genotoxic effect level from 0.01 to 0.001 µg/ml). The ratio of mutants recovered in DNA repair deficient cells was 3-5 fold higher than repair competent cells at concentrations below 0.01 µg/ml, but was approximately equal at higher concentrations, indicating that repair operated effectively to a certain concentration. Only at this concentration (above 0.01 µg/ml when repair machinery is overwhelmed and repair becomes deficient) do the induced mutations in the repair competent cells approach those of repair deficient. Thus, induced mutation frequencies in wild type cells are suppressed until repair is overwhelmed for this alkylating agent. The mutations prevented by MGMT are predominantly G:C-A:T transitions caused by O6-methylguanine.
Evidence in germ cells
That saturation of repair leads to mutation in spermatogonial cells is supported by work using the OECD TG488 rodent mutation reporter assay in sperm. A sub-linear dose-response was found using the lacZ MutaMouse assay in sperm exposed as spermatogonial stem cells, though the number of doses was limited (van Delft and Baan 1995). This is indirect evidence that repair occurs efficiently at low doses and that saturation of repair causes mutations at high doses. Lack of additional data motivated a dose-response study using the MutaMouse model following both acute and sub-chronic ENU exposure by oral gavage (O’Brien et al. 2015). The results indicate a linear dose-response for single acute exposures, but a sub-linear dose-response occurs for lower dose sub-chronic (28 day) exposures, during which mutation was only observed to occur at the highest dose. This is consistent with the expected pattern for dose-response based on the hypothetical AOP. Thus, this sub-linear curve for mutation at low doses following sub-chronic ENU exposure suggests that DNA repair in spermatogonia is effective in preventing mutations until the process becomes overwhelmed at higher doses.
Mutation spectrum: Following exposure to alkylating agents, the most mutagenic adducts to DNA in pre-meiotic male germ cells include O6-ethylguanine, O4-ethylthymine and O2-ethylthymine (Beranek 1990; Shelby and Tindall 1997). Studies on sperm samples collected post-ENU exposure in transgenic rodents have shown that 70% of the observed mutations are at A:T sites (Douglas et al. 1995). The mutations observed at G:C base pairs are almost exclusively G:C-A:T transitions, presumably resulting from O6-ethylguanine. It is proposed that the prevalence of mutations at A:T basepairs is the result of efficient removal of O6-alkylguanine by AGT in spermatogonia, which is consistent with observation in human somatic cells (Bronstein et al. 1991; Bronstein et al. 1992). This results in the majority of O6-ethylguanine adducts being removed, leaving O4- and O2-ethylthymine lesions to mispair during replication. Thus, lack of repair predominantly at thymines and guanines at increasing doses leads to mutations in these nucleotides, consistent with the concordance expected between diminished repair capabilities at these adducts and mutation induction (i.e., concordance relates to seeing these patterns across multiple studies, species and across the data in germ cells and offspring).
Inadequate repair of oxidative DNA lesions: In vitro studies
- AS52 Chinese hamster ovary cells (wild type and OGG1-overexpressing) were exposed to kJ/m2 UVA radiation (Dahle et al., 2008).
- Mutations in the gpt gene were quantified in both wild type and OGG1+ cells by sequencing after 13-15 days following 400 kJ/m2 UVA irradiation
- G:C-A:T mutations in UVA-irradiated OGG1+ cells were completely eliminated
- G:C-A:T mutation frequency in wild type cells increased from 1.8 mutants/million cells to 3.8 mutants/million cells following irradiation – indicating incorrect repair or lack of repair of accumulated 8-oxo-dG
- Elevated levels of OGG1 was able to prevent G:C-A:T mutations, while the OGG1 levels in wild type cells was insufficient, leading to an increase in mutants (demonstrates inadequate repair leading to mutations)
- Xeroderma pigmentosum complementation group A (XPA) knockout (KO) and wild type TSCER122 human lymphoblastoid cells were transfected with TK gene-containing vectors with no adduct, a single 8-oxo-dG, or two 8-oxo-dG adducts in tandem (Sassa et al., 2015).
- XPA is a key protein in nucleotide excision repair (NER) that acts as a scaffold in the assembly the repair complex.
- Mutation frequency was determined by the number of TK-revertant colonies
- Control vector induced a mutation frequency of 1.3% in both WT and XPA KO
- Two 8-oxo-dG in tandem on the transcribed strand were most mutagenic in XPA KO, inducing 12% mutant frequency compared to 7% in WT
- For both XPA KO and WT, G:C-A:T transversion due to 8-oxo-dG was the most predominant point mutation in the mutants
- The lack of a key factor in NER leading to increased 8-oxo-dG-induced transversions demonstrates insufficient repair leading to increase in mutations
Inadequate repair of oxidative DNA lesions: In vivo studies in mice
- Spontaneous mutation frequencies in the liver of Ogg1-deficient (-/-) Big Blue mice was measured at 10 weeks of age (Klungland et al., 1999).
- Mutation frequencies were 2- to 3-fold higher in the Ogg1-/- mice than in wild type
- Of the 16 base substitutions detected in Ogg1 -/- mutant plaques analyzed by sequencing, 10 indicated G:C-A:T transversions consistent with the known spectrum of mutation
- The results support that insufficient repair of oxidized bases leads to mutation.
- Ogg1 knockout (Ogg1-/-) in C57BL/6J mice resulted in 4.2-fold and 12-fold increases in the amount of 8-oxo-dG in the liver compared to wild type at 9 and 14 weeks of age, respectively (Minowa et al., 2000).
- In these mice, there was an average of 2.3-fold increase in mutation frequencies in the liver (measured between 16-20 weeks)
- 57% of the observed base substitutions were G:C-A:T transversions, while 35% in wild type mice corresponded to this transversion.
- Approximately 70% of the increase in mutation frequency was due to G to T transversions.
- Concordantly, KBrO3 treatment resulted in a 2.9-fold increase in mutation frequency in the kidney of Ogg1 -/- mice compared to KBrO3-treated wild type (Arai et al., 2002).
- G:C-A:T transversions made up 50% of the base substitutions in the Ogg1-/- mice.
- Heterozygous Ogg1 mutants (Ogg1+/-) retained the original repair capacity, where no increase in 8-oxo-dG lesions was observed in the liver at 9 and 14 weeks (Minowa et al., 2000).
- This observation was consistent even after KBrO3 treatment of the mice (Arai et al., 2002).
- From these results, we can infer that OGG1 proteins are present in excess and that one functional copy of the gene is sufficient in addressing endogenous and, to a certain degree, chemical-induced oxidative DNA lesions.
Inadequate Repair of DSB
Empirical data obtained for this KER moderately supports the idea that inadequate DNA repair increases the frequency of mutations. The evidence presented below related to the inadequate repair of DSBs is summarized in table 5, here (click link). The review article by Sishc & Davis (2017) provides an overview of NHEJ mechanisms with a focus on the inherently error-prone nature of DSB repair mechanisms, particularly when core proteins of NHEJ are knocked-out. Although NHEJ is predominantly the preferred repair mechanism throughout the cell cycle, homologous recombination (HR) and single-stranded annealing (SSA) are favored during the S and G2 phases in scenarios where the NHEJ repair pathway is inhibited. The absence of HR leading to an increase in SSA activity is still a matter to debate (Ceccaldi et al., 2016). Another review also provides an overview of DSB induction, the repair process and how mutations may result, as well as the biological relevance of misrepaired or non-repaired DNA damage (Sage & Shikazono, 2017).
Dose and Incidence Concordance
There is evidence in the literature suggesting a dose/incidence concordance between inadequate DNA repair and increases in mutation frequencies. Evidence presented below related to the dose-response of mutation frequencies is summarized in table 2, here (click link). In response to increasing doses from a radiation stressor, dose-dependent increases in both measures of inadequate DNA repair and mutation frequency have been found. In an analysis that amalgamated results from several different studies conducted using in vitro cell-lines, the rate of DSB misrepair was revealed to increase in a dose-dependent fashion from 0 - 80 Gy, with the mutation rate also similarly increasing from 0 - 6 Gy (Mcmahon et al., 2016). Additionally, using a plant model, it was shown that increasing radiation dose from 0 - 10 Gy resulted in increased DNA damage as a consequence of inadequate repair. Mutations were observed 2 - 3 weeks post-irradiation (Ptácek et al., 2001). Moreover, increases in mutation densities were found in specific genomic regions of cancer samples (namely promoter DNAse I-hypersensitive sites (DHS) and 100 bp upstream of transcription start sites (TSS)) that were also found to have decreased DNA repair rates attributable to inadequate nucleotide excision repair (NER) (Perera et al., 2016).
Interestingly, mutation rates have been shown to increase as the required DNA repair becomes more complex. Upon completion of DSB repair in response to radiation and treatment with restriction enzymes, more mutations were found in cases where the ends were non-complementary and thus required more complex DNA repair (1 - 4% error-free) relative to cases where ends were complementary (34 - 38% error-free) (Smith et al., 2001).
Temporal Concordance
There is evidence in the literature suggesting a time concordance between the initiation of DNA repair and the occurrence of mutations. For simple ligation events, mutations were not evident until 12 - 24 hours, whereas DSB repair was evident at 6 -12 hours. For complex ligation events, however, mutations and DSB repair were both evident at 12 - 24 hours. As the relative percent of DNA repair increased over time, the corresponding percent of error-free rejoining decreased over time in both ligation cases, suggesting that overall DNA repair fidelity decreases with time ((Smith et al., 2001).
Essentiality
Inadequate DNA repair has been found to increase mutations above background levels. There is evidence from knock-out/knock-down studies suggesting that there is a strong relationship between the adequacy of DNA repair and mutation frequency. In all examined cases, deficiencies in proteins involved in DNA repair resulted in altered mutation frequencies relative to wild-type cases. There were significant decreases in the frequency and accuracy of DNA repair in cell lines deficient in LIG4 (DNA ligase 4, a DNA repair protein) (Smith et al., 2003) and Ku80 (Feldmann et al., 2000). Rescue experiments performed with these two cell lines further confirmed that inadequate DNA repair was the cause of the observed decreases in repair frequency and accuracy (Feldmann et al., 2000; Smith et al., 2003). In primary Nibrin-deficient mouse fibroblasts, there was increased spontaneous DNA damage relative to wild-type controls, suggestive of inadequate DNA repair. Using the corresponding Nibrin-deficient and wild-type mice, in vivo mutation frequencies were also found to be elevated in the Nibrin-deficient animals (Wessendorf et al., 2014). Furthermore, mutation densities were differentially affected in specific genomic regions in cancer patients depending on their Xeroderma pigmentosum group C (XPC) gene status. Specifically, mutation frequencies were increased in XPC-wild-type patients at DNase I-hypersensitive site (DHS) promoters and 100 bp upstream of TSS relative to cancer patients lacking functional XPC (Perera et al., 2016). Lastly, in a study using WKT1 cells with less repair capacity, radiation exposure induced four times more mutations in these cells than in TK6 cell, which had a normal repair capacity (Amundson and Chen, 1996).

Uncertainties and inconsistencies:
Repair of alkylated DNA
There were no inconsistencies in the empirical data reviewed or in the literature relating to biological plausibility. Much of the support for this KER comes predominantly from data in somatic cells and in prokaryotic organisms. We note that all of the data in germ cells used in this KER are produced exclusively from ENU exposure. Data on other chemicals are required. We consider the overall weight of evidence of this KER to be strong because of the obvious biological plausibility of the KER, and documented temporal association and incidence concordance based on studies over-expressing and repressing DNA repair in somatic cells.
Repair of oxidative lesions
- Thresholded concentration-response curve of mutation frequency was observed in AHH-1 human lymphoblastoid cells after treatment with pro-oxidants (H2O2 and KBrO2) known to cause oxidative DNA damage (Seager et al., 2012), suggesting that cells are able to tolerate low levels of DNA damage using basal repair. However, increase in 8-oxo-dG lesions and up-regulation of DNA repair proteins were not observed under the same experimental condition.
- Mutagenicity of oxidative DNA lesions other than 8-oxo-dG, such as FaPydG and thymidine glycol, has not been as extensively studied and there are mixed results regarding the mutagenic outcome of these lesions.
Repair of double strand breaks
- One review paper found that DNA DSBs are repaired more efficiently at low dose (≤0.1 Gy) compared to high dose (>1 Gy) X-rays, but delayed mutation induction and genomic instability have also been demonstrated to occur at low doses (<1 cGy) of ionizing radiation (Preston et al., 2013).
Overall
- Mutation induction is stochastic, spontaneous, and dependent on the cell type as well as the individual’s capability to repair efficiently (NRC, 1990; Pouget & Mather, 2001).

Known modulating factors:
Not identified.

Quantitative understanding:
Thresholds for mutagenicity indicate that the response at low doses is modulated by the DNA repair machinery, which is effectively able to remove alkylated DNA at low doses [Gocke and Muller 2009; Lutz and Lutz 2009; Pozniak et al. 2009]. Kinetics of DNA repair saturation in somatic cells is described in Muller et al. [Muller et al. 2009].
For O-methyl adducts, once the primary repair process is saturated, in vitro data suggest that misreplication occurs almost every time a polymerase encounters a methylated guanine [Ellison et al. 1989; Singer et al. 1989]; however, it should be noted that this process can be modulated by flanking sequence. This conversion of adducts to mutations also appears to be reduced substantially in vivo [Ellison et al. 1989]. The probability of mutation will also depend on the type of adduct (e.g., O-alkyl adducts are more mutagenic than N-alkyl adducts; larger alkyl groups are generally more mutagenic, etc.). Overall, a substantive number of factors must be considered in developing a quantitative model.
Inadequate repair of oxidative lesions
The relationship between the quantity/activity of repair enzymes such as OGG1 in the cell and the quantity of oxidative lesions need to be better understood to define a threshold on the quantity of oxidative lesions exceeding basal repair capacity. Moreover, the proportion of oxidative lesions formed that lead to mutation versus strand breaks is not clearly understood.
Mutations resulting from oxidative DNA damage can occur via replicative polymerases and translesion synthesis (TLS) polymerases during replication, and during attempted repair. However, an in vitro study on TLS in yeast has shown that bypass of 8-oxo-dG by TLS polymerases during replication is approximately 94-95% accurate. Therefore, the mutagenicity of 8-oxo-dG and other oxidative lesions may depend on their abundance, not on a single lesion (Rodriguez et al., 2013). Applicability of this observation in mammalian cells needs further investigation. Information on the accuracy of 8-oxo-dG bypass in mammalian cells is limited.
The most notable example of mutation arising from inadequate repair of DNA oxidation is G to T transversion due to 8-oxo-dG lesions. Previous studies have demonstrated higher mutation frequency of this lesion compared to other oxidative lesions; for example, Tan et al. (1999) compared the mutation rate of 8-oxo-dG and 8-oxo-dA in COS-7 monkey kidney cells and reported that under similar conditions, 8-oxo-dG was observed to be four times more likely to cause base substitution (Tan et al., 1999).
Inadequate Repair of DSB
Quantitative understanding of this linkage is derived from the studies that examined DSB misrepair rates or mutation rates in response to a radiation stressor. In general, combining results from these studies suggests that increased mutations can be predicted when DNA repair is inadequate. At a radiation dose of 10 Gy, the rate of DSB misrepair was found to be approximately 10 - 15% (Lobrich et al., 2000); this rate increased to 50 - 60% at a radiation exposure of 80 Gy (Kuhne et al., 2000; Lobrich et al., 2000; McMahon et al., 2016). For mutation rates in response to radiation across a variety of models and radiation doses, please refer to the example table below.
Reference | Summary
Matuo et al., 2018 | Yeast cells (saccharomyces cerevisiae) exposed to high LET cardbon ions (25 keV/um) and low LET carbon ions (13 keV/um) between 0-200 Gy induces a 24-fold increase overbaseline of mutations (high LET) and 11-fold increase over baseline mutations (low LET).
Nagashima et al., 2018 | Hamster cells (GM06318-10) exposed to x-rays in the 0-1 Gy. Response of 19.0 ± 6.1 mutants per 109 survivors.
Albertini et al., 1997 | T-lymphcytes isolated from human peripheral blood exposed to low LET gamma-rays (0.5-5 Gy) and high LET radon gas (0-1 Gy). Response of 7.0x10-6 mutants/Gy (Gamma-rays 0-2 Gy), 54x10-6 mutants/Gy (Gamma-rays 2-4 Gy) and 63x10-6 mutants/Gy (0-1 Gy).
Dubrova et al., 2002 | Observation of paternal ESTR mutation rates in CBAH mice following exposure to acute low LET X-rays (0-1 Gy), chronic low LET gamma-rays (0-1 Gy) and chronic high LET neutrons (0-0.5 Gy). Modelled response of y = mx + C, values of (m,C): X-rays: (0.338, 0.111), Gamma-rays: (0.373±0.082, 0.110), Neutrons: (1.135±0.202, 0.136).
McMahon et al., 2016 | Study of HPRT gene in Chinese hamster cells following exposure to radiation of 1-6 Gy. Observation of 0.2 mutations in HPRT gene per 104 cells and 0.1 point mutations per 104 cells (1 Gy). At 6 Gy, observation of 1.5 mutations in the HPRT gene per 104 cells and 0.4 point mutations per 104 cells.

Response-response relationship:
Inadequate Repair of DSB
There is evidence of a response-response relationship between inadequate DNA repair and increased frequency of mutations. When exposed to a radiation stressor, there was a positive relationship between the radiation dose and the DSB misrepair rate, and between the mutation rate and the radiation dose (Mcmahon et al., 2016). Similarly, there was a negative correlation found between NER and the mutation densities at specific genomic regions in cancer patients. Specifically, inadequate NER resulted in more mutations in the promoter DHS and the TSS, but normal NER at DHS flanking regions resulted in fewer mutations (Perera et al., 2016).

Time scale:
Inadequate Repair of DSB
Two studies were used to provide data regarding the time scale of DNA repair and the appearance of mutations. In a study using plants, DNA damage was evident immediately following radiation with 30 Gy of radiation; 50% of repairs were complete by 51.7 minutes, 80% by 4 hours, and repair was completed by 24 hours post-irradiation. Although no mutational analysis was performed during the period of repair, irradiated plants were found to have increased mutations when they were examined 2 - 3 weeks later (Ptácek et al., 2001). Both DNA repair and mutation frequency were examined at the same time in a study comparing simple and complex ligation of linearized plasmids. In this study, repaired plasmids were first detected between 6 - 12 hours for simple ligation events and between 12 - 24 hours for more complex ligation events; this first period was when the most error-free rejoining occurred in both cases. After this initial period of repair until its completion at 48 hr, repair became increasingly more erroneous such that mutations were found in more than half of the repaired plasmids at 48 hr regardless of the type of required ligation (Smith et al., 2001).

Feedback loops:
Not identified.

Taxonomic applicability:
This KER is plausible in all life stages, sexes, and organisms with DNA. The majority of the evidence is from in vivo adult mice and male human, and mice in vitro models.
All organisms, from prokaryotes to eukaryotes, have DNA repair systems. Indeed, much of the empirical evidence on the fundamental principles described in this KER are derived from prokaryotic models. DNA adducts can occur in any cell type with DNA, and may or may not be repaired, leading to mutation. While there are differences among DNA repair systems across eukaryotic taxa, all species develop mutations following excessive burdens of DNA lesions like DNA adducts. Theoretically, any sexually reproducing organism (i.e., producing gametes) can also acquire DNA lesions that may or may not be repaired, leading to mutations in gametes.

References:
Ainsbury, E. A. et al. (2016), “Ionizing radiation induced cataracts: recent biological and mechanistic developments and perspectives for future research”, Mutation research. Reviews in mutation research, Vol. 770, Elsevier B.V., https://doi.org/10.1016/j.mrrev.2016.07.010.
Albertini, R.J. et al. (1997), "Radiation Quality Affects the Efficiency of Induction and the Molecular Spectrum of HPRT Mutations in Human T Cells", 148(5 Suppl):S76-86.
Amundson, S.A. & D.J. Chen (1996), "Ionizing Radiation-Induced Mutation of Human Cells With Different DNA Repair Capacities.", Adv. Space Res. 18(1-2):119-126.
Anderson, C.W. 1993, "DNA damage and the DNA-activated protein kinase.", Trends Biochem. Sci. 18(11):433–437. doi:10.1016/0968-0004(93)90144-C.
Arai, T., Kelly, V.P., Minowa, O., Noda, T., Nishimura, S. (2002), High accumulation of oxidative DNA damage, 8-hydroxyguanine, in Mmh/Ogg1 deficient mice by chronic oxidative stress, Carcinogenesis, 23:2005-2010.
Basu, A.K. and J.M. Essigmann (1990), "Site-specific alkylated oligodeoxynucleotides: Probes for mutagenesis, DNA repair and the structure effects of DNA damage", Mutation Research, 233: 189-201.
Beranek, D.T. (1990), "Distribution of methyl and ethyl adducts following alkylation with monofunctional alkylating agents", Mutation Research, 231(1): 11-30.
Bétermier, M., P. Bertrand & B.S. Lopez (2014), "Is Non-Homologous End-Joining Really an Inherently Error-Prone Process?", PLoS Genet. 10(1). doi:10.1371/journal.pgen.1004086.
Bhowmick, R., S. Minocherhomji & I.D. Hickson (2016), "RAD52 Facilitates Mitotic DNA Synthesis Following Replication Stress", Mol. Cell., 64(6):1117-1126.
Ceccaldi, R. et al. (2016), “Repair Pathway Choices and Consequences at the Double-Strand Break.” Trends in cell biology, Vol. 26/1, Elsevier, Amsterdam, https://doi.org/10.1016/j.tcb.2015.07.009
Dahle, J., Brunborg, G., Svendsrud, D., Stokke, T., Kvam, E. (2008), Overexpression of human OGG1 in mammalian cells decreases ultraviolet A induced mutagenesis, Cancer Lett, 267:18-25.
Deem, A. et al. (2011), "Break-Induced Replication Is Highly Inaccurate", PLoS Biol., 9(2):e1000594, doi: 10.1371/journal.pbio.1000594.
Dilley, R.L. et al. (2016), "Break-induced telomere synthesis underlies alternative telomere maintenance", Nature, 539:54-58.
Douglas, G.R., J. Jiao, J.D. Gingerich, J.A. Gossen and L.M. Soper (1995), "Temporal and molecular characteristics of mutations induced by ethylnitrosourea in germ cells isolated from seminiferous tubules and in spermatozoa of lacZ transgenic mice", Proc. Natl. Acad. Sci. USA, 92(16): 7485-7489.
Dubrova, Y.E. et al. (2002), "Elevated Minisatellite Mutation Rate in the Post-Chernobyl Families from Ukraine.", Am. J. Hum. Genet. 71(4): 801-809.
Ellison, K.S., E. Dogliotti, T.D. Connors, A.K. Basu and J.M. Essigmann (1989), "Site-specific mutagenesis by O6-alkyguanines located in the chromosomes of mammalian cells: Influence of the mammalian O6-alkylguanine-DNA alkyltransferase", Proc. Natl. Acad. Sci. USA, 86: 8620-8624.
Feldmann, E. et al. (2000), "DNA double-strand break repair in cell-free extracts from Ku80-deficient cells : implications for Ku serving as an alignment factor in non-homologous DNA end joining.", Nucleic Acids Res. 28(13):2585–2596.
Fitzgerald, D.M., P.J. Hastings, and S.M. Rosenberg (2017), "Stress-Induced Mutagenesis: Implications in Cancer and Drug Resistance", Ann. Rev. Cancer Biol., 1:119-140, doi: 10.1146/annurev-cancerbio-050216-121919.
Garrett, J et al. (2020), “The protective effect of estrogen against radiation cataractogenesis is dependent upon the type of radiation”, Radiation Research, Vol. 194/5, Radiation Research Society, United States, https://doi.org/10.1667/RADE-20-00015.1.
Getts, R.C. & T.D. Stamato (1994), "Absence of a Ku-like DNA end binding activity in the xrs double-strand DNA repair-deficient mutant.", J. Biol. Chem. 269(23):15981–15984.
Gocke, E. and L. Muller (2009), "In vivo studies in the mouse to define a threhold for the genotoxicity of EMS and ENU", Mutat. Res., 678, 101-107.
Gorbunova, V. (1997), "Non-homologous DNA end joining in plant cells is associated with deletions and filler DNA insertions.", Nucleic Acids Res. 25(22):4650–4657. doi:10.1093/nar/25.22.4650.
Hartlerode, A.J. & R. Scully (2009), "Mechanisms of double-strand break in somatic mammalian cells.", Biochem J. 423(2):157–168. doi:10.1042/BJ20090942.Mechanisms.
Kaina, B., M. Christmann, S. Naumann and W.P. Roos (2007), "MGMT: Key node in the battle against genotoxicity, carcinogenicity and apoptosis induced by alkylating agents", DNA Repair, 6: 1079–1099.
Klungland, A., Rosewell, I., Hollenbach, S., Larsen, E., Daly, G., Epe, B., Seeberg, E., Lindahl, T., Barnes, D. (1999), Accumulation of premutagenic DNA lesions in mice defective in removal of oxidative base damage, Proc Natl Acad Sci USA, 96:13300-13305.
Kramara, J., B. Osia & A. Malkova (2018), "Break-Induced Replication: The Where, The Why, and The How", Trends Genet. 34(7):518-531, doi: 10.1016/j.tig.2018.04.002.
Kuhne, M., K. Rothkamm & M. Löbrich (2000), "No dose-dependence of DNA double-strand break misrejoining following a -particle irradiation.", Int. J. Radiat. Biol. 76(7):891-900
Lieber, M.R. (2008), "The mechanism of human nonhomologous DNA End joining.", J Biol Chem. 283(1):1–5. doi:10.1074/jbc.R700039200.
Little, J.B. (2000), "Radiation carcinogenesis.", Carcinogenesis 21(3):397-404 doi:10.1093/carcin/21.3.397.
Lobrich, M. et al. (2000), "Joining of Correct and Incorrect DNA Double-Strand Break Ends in Normal Human and Ataxia Telangiectasia Fibroblasts.", 68(July 1999):59–68. doi:DOI: 10.1002/(SICI)1098-2264(200001)27:1<59::AID-GCC8>3.0.CO;2-9.
Mao Z, Bozzella M, Seluanov A, Gorbunova V. 2008. DNA repair by nonhomologous end joining and homologous recombination during cell cycle in human cells. Cell Cycle. 7(18):2902–2906. doi:10.4161/cc.7.18.6679.
Matuo Y, Izumi Y, Furusawa Y, Shimizu K. 2018. Mutat Res Fund Mol Mech Mutagen Biological e ff ects of carbon ion beams with various LETs on budding yeast Saccharomyces cerevisiae. Mutat Res Fund Mol Mech Mutagen. 810(November 2017):45–51. doi:10.1016/j.mrfmmm.2017.10.003.
Mcmahon SJ, Schuemann J, Paganetti H, Prise KM. 2016. Mechanistic Modelling of DNA Repair and Cellular Survival Following Radiation-Induced DNA Damage. Nat Publ Gr.(April):1–14. doi:10.1038/srep33290.
Minocherhomji, S. et al. (2015), "Replication stress activates DNA repair synthesis in mitosis", Nature, 528(7581):286-290.
Minowa, O., Arai, T., Hirano, M., Monden, Y., Nakai, S., Fukuda, M., Itoh, M., Takano, H., Hippou, Y., Aburatani, H., Masumura, K., Nohmi, T., Nishimura, S., Noda, T. (2000), Mmh/Ogg1 gene inactivation results in accumulation of 8-hydroxyguanine in mice, Proc Natl Acad Sci USA, 97:4156-4161.
Muller, L., E. Gocke, T. Lave and T. Pfister (2009), "Ethyl methanesulfonate toxicity in Viracept – A comprehensive human risk assessment based on threshold data for genotoxicity", Toxicology Letters, 190: 317-329.
Nagashima, H. et al. (2018), "Induction of somatic mutations by low-dose X-rays : the challenge in recognizing radiation-induced events.", J. Radiat. Res., Na 59(October 2017):11–17. doi:10.1093/jrr/rrx053.
NRC (1990), "Health Effects of Exposure to Low Levels of Ionizing Radiation", (BEIR V).
O'Brien, J.M., A. Williams, J. Gingerich, G.R. Douglas, F. Marchetti and C.L. Yauk CL. (2013), "No evidence for transgenerational genomic instability in the F1 or F2 descendants of Muta™Mouse males exposed to N-ethyl-N-nitrosourea", Mutat. Res., 741-742:11-7
O’Brien, J.M., M. Walker, A. Sivathayalan, G.R. Douglas, C.L. Yauk and F. Marchetti (2015), "Sublinear response in lacZ mutant frequency of Muta™ Mouse spermatogonial stem cells after low dose subchronic exposure to N-ethyl-N-nitrosourea", Environ. Mol. Mutagen., 56(4): 347-55.
Pegg, A.E., (2011), "Multifaceted roles of alkyltransferase and related proteins in DNA repair, DNA damage, resistance to chemotherapy, and research tools", Chem. Res. Toxicol., 24(5): 618-639.
Perera, D. et al. (2016), "Differential DNA repair underlies mutation hotspots at active promoters in cancer genomes.", Nature 532, 259-263.
Petrini, J.H.J., D.A. Bressan & M.S. Yao (1997), "The RAD52 epistasis group in mammalian double strand break repair.", Semin Immunol. 9(3):181–188. doi:10.1006/smim.1997.0067
Philippin, G., J. Cadet, D. Gasparutto, G. Mazon, R.P. Fuchs (2014), "Ethylene oxide and propylene oxide derived N7-alkylguanine adducts are bypassed accurately in vivo", DNA Repair (Amst), 22:133-6.
Pouget, J.P. & S.J. Mather (2001), "General aspects of the cellular response to low- and high-LET radiation.", Eur. J. Nucl. Med. 28(4):541–561. doi:10.1007/s002590100484
Preston, R. et al. (2013), “Uncertainties in estimating health risks associated with exposure to ionising radiation”, Journal of Radiological Protection, Vol.33/3, IOP Publishing, Bristol, https://doi.org/10.1088/0952-4746/33/3/573.
Ptácek, O. et al. (2001), "Induction and repair of DNA damage as measured by the Comet assay and the yield of somatic mutations in gamma-irradiated tobacco seedlings.", Mutat Res. 491(1-2):17–23
Puchta, H. (2005), "The repair of double-strand breaks in plants: Mechanisms and consequences for genome evolution.", J. Exp. Bot. 56(409):1–14. doi:10.1093/jxb/eri025
Pzoniak, A., L. Muller, M. Salgo, J.K. Jone, P. Larson and D. Tweats (2009), "Elevated ethyl methansulfonate in nelfinavir mesylate (Viracept, Roche): overview", Aids Research and Therapy, 6: 18.
Rathmell, W.K. & G. Chu (1994), "Involvement of the Ku autoantigen in the cellular response to DNA double-strand breaks.", Proc. Natl. Acad. Sci. 91(16):7623–7627. doi:10.1073/pnas.91.16.7623
Rodriguez, G.P., Song, J.B., Crouse, G.F. (2013), In Vivo Bypass of 8-oxodG, PLoS Genetics, 9:e1003682.
Sage, E. & N. Shikazono (2017), "Free Radical Biology and Medicine Radiation-induced clustered DNA lesions : Repair and mutagenesis ☆.", Free Radic. Biol. Med. 107(December 2016):125–135. doi:10.1016/j.freeradbiomed.2016.12.008
Saini, N. et al. (2017), "Migrating bubble during break-induced replication drives conservative DNA synthesis", Nature, 502:389-392.
Sakofsky, C.J. et al. (2015), "Translesion Polymerases Drive Microhomology-Mediated Break-Induced Replication Leading to Complex Chromosomal Rearrangements", Mol. Cell, 60:860-872.
Sassa, A., Kamoshita, N., Kanemaru, Y., Honma, M., Yasui, M. (2015), Xeroderma Pigmentosum Group A Suppresses Mutagenesis Caused by Clustered Oxidative DNA Adducts in the Human Genome, PLoS One, 10:e0142218.
Seager, A., Shah, U., Mikhail, J., Nelson, B., Marquis, B., Doak, S., Johnson, G., Griffiths, S., Carmichael, P., Scott, S., Scott, A., Jenkins, G. (2012), Pro-oxidant Induced DNA Damage in Human Lymphoblastoid Cells: Homeostatic Mechanisms of Genotoxic Tolerance, Toxicol Sci, 128:387-397.
Shelby, M.D. and K.R. Tindall (1997), "Mammalian germ cell mutagenicity of ENU, IPMS and MMS, chemicals selected for a transgenic mouse collaborative study. Mutation Research 388(2-3):99-109.
Shrivastav, N., D. Li and J.M. Essignmann (2010), "Chemical biology of mutagenesis and DNA repair: cellular response to DNA alkylation", Carcinogenesis, 31(1): 59-70.
Shuman, S. & M.S. Glickman (2007), "Bacterial DNA repair by non-homologous end joining.", Nat. Rev. Microbiol. 5(11):852–861. doi:10.1038/nrmicro1768.
Singer, B., F. Chavez, M.F. Goodman, J.M. Essigman and M.K. Dosanjh (1989), "Effect of 3' flanking neighbors on kinetics of pairing of dCTP or dTTP opposite O6-methylguanine in a defined primed oligonucleotide when Escherichia coli DNA polymerase I is used", Proc. Natl. Acad. Sci. USA, 86(21): 8271-8274.
Sishc-Brock J. & A.J. Davis (2017), "The role of the core non-homologous end joining factors in carcinogenesis and cancer.", Cancers (Basel). 9(7). doi:10.3390/cancers9070081.
Smith, J. et al. (2001), "The influence of DNA double-strand break structure on end-joining in human cells.", Nucleic Acids Res. 29(23):4783–4792
Smith, J. et al. (2003), "Impact of DNA ligase IV on the ® delity of end joining in human cells.", Nucleic Acids Res., 31(8):2157-67. doi:10.1093/nar/gkg317
Tan, X., Grollman, A., Shibutani, S. (1999), Comparison of the mutagenic properties of 8-oxo-7,8-dihydro-2'-deoxyadenosine and 8-oxo-7,8-dihydro-2'-deoxyguanosine DNA lesions in mammalian cells, Carcinogenesis, 20:2287-2292.
Thomas, A.D., G.J. Jenkins, B. Kaina, O.G. Bodger, K.H. Tomaszowski, P.D. Lewis, S.H. Doak and G.E. Johnson (2013), "Influence of DNA repair on nonlinear dose-responses for mutation", Toxicol. Sci., 132(1): 87-95.
van Delft, J.H. and R.A. Baan (1995), "Germ cell mutagenesis in lambda lacZ transgenic mice treated with ethylnitrosourea; comparison with specific-locus test", Mutagenesis, 10(3): 209-214.
Wang, C. et al. (2022), “Detecting mismatch repair deficiency in solid neoplasms: immunohistochemistry, microsatellite instability, or both?”, Mod Pathol, 35, 1515–1528. https://doi.org/10.1038/s41379-022-01109-4
Waters, C.A. et al. (2014), "The fidelity of the ligation step determines how ends are resolved during nonhomologous end joining.", Nat Commun. 5:1–11. doi:10.1038/ncomms5286.
Wessendorf P. et al. (2014), "Mutation Research / Fundamental and Molecular Mechanisms of Mutagenesis Deficiency of the DNA repair protein nibrin increases the basal but not the radiation induced mutation frequency in vivo.", Mutat. Res. - Fundam. Mol. Mech. Mutagen. 769:11–16. doi:10.1016/j.mrfmmm.2014.07.001.
Wilson, T.E. & M.R. Lieber (1999), "Efficient Processing of DNA Ends during Yeast Nonhomologous End Joining.", J. Biol. Chem. 274(33):23599–23609. doi:10.1074/jbc.274.33.23599.